Organism: Danio rerio
Specific function: Potent circulating inhibitor of angiogenesis. Signals through the type I activin receptor ACVRL1 but not other Alks. Signaling through SMAD1 in endothelial cells requires TGF-beta coreceptor endoglin/eng.
Domains: TGF_beta (PF00019), TGFb_propeptide (PF00688)

## Associated metabolites
TGF-beta

## Pathways
Cytokine-cytokine receptor interaction (map04060)

## Gene Ontology
Biological process: SMAD protein signal transduction; angiogenesis; positive regulation of pathway-restricted SMAD protein phosphorylation
Cellular component: extracellular space
Molecular function: growth factor activity; cytokine activity

## References
PMID 23594743, PMID 23972370

Protein: Growth/differentiation factor 2 (gene GDF2, UniProt F1QWZ4, HMDBP14559); also called GDF-2, Bone morphogenetic protein 9, BMP-9